TAF13 (TAF13 RNA polymerase II, TATA box binding protein (TBP)-associated factor, 18kDa)
Signalling relations curated in SPIKE. Organism: Homo sapiens.

Interacts with: TAF11 (Y2H) [PMID 9695952, 17145710]